Pathway figure: Graphical abstract shows that minocycline-induced microglia inhibition in the BLA induces analgesic and anxiolytic effects by modulating glutamatergic neuronal activity in rats
Paper: Microglia-mediated BLA glutamatergic neuronal hyperactivity in the BLA-ACC pathway contributes to stress-induced visceral hypersensitivity and anxiety in rats. Guang-Bing Duan, et al. Mol Med. 2025;31(NA). PMC12751297, F8

Caption: A graphical abstract shows that minocycline-induced microglia inhibition in the BLA induces analgesic and anxiolytic effects by modulating glutamatergic neuronal activity in rats. (A) Homeostasis in normal rats. (B) The onset of visceral hypersensitivity and anxiety-like behaviors induced by WAS or LPS treatment is associated with activation of microglia and secretion of pro-inflammatory mediators in the BLA. Both WAS and LPS significantly enhance BLA neuronal excitability. Moreover, activation of the BLA-ACC glutamatergic pathway induces visceral hypersensitivity and anxiety-like behaviors. (C) Pretreatment with microglia inhibitor (minocycline) in the BLA inhibits WAS-induced microglia activation, production of inflammatory mediators and glutamatergic neuron activation, thereby preventing the development of both visceral hypersensitivity and anxiety-like behaviors in rats. Selective inhibition of the BLA-ACC glutamatergic pathway of WAS rats alleviates visceral hypersensitivity and anxiety-like behaviors. Created with BioRender.com
